# Glucotropaeolin
KEGG compound C02153
Also called: Glucotropeolin; Benzyl glucosinolate

## Properties
  Formula: C14H19NO9S2
  Exact mass: 409.0501
  Mol weight: 409.44

## Reactions
  3'-Phosphoadenylyl sulfate + Desulfoglucotropeolin <=> Adenosine 3',5'-bisphosphate + Glucotropaeolin (R03214, EC 2.8.2.24)

## Pathways
  Glucosinolate biosynthesis (map00966)
  Biosynthesis of secondary metabolites (map01110)
  2-Oxocarboxylic acid metabolism (map01210)

## Classification
  Phytochemical compounds > Amino acid related compounds > Glucosinolates > Glucosinolates derived from phenylalanine
  Glycosides > S-glycosides

## Cross-references
  CAS: 499-26-3
  PubChem: 5230
  KNApSAcK: C00007346
  NIKKAJI: J473.415G
